Candidate Homo sapiens genes, from OCR of the figure and alias matching: SAMD9L, CIC, NMS

Caption: circRNA/miRNA network analysis. (A) The circRNA/miRNA network in bladder carcinoma included circRNAs (yellow nodes), their target miRNAs (red nodes) and the associated mRNAs (blue nodes). (B) Magnified circRNA/miRNA network of several circRNAs (in red) and their target miRNAs (in blue) in bladder cancer sample. circRNA, circular RNA; miRNA, microRNA.
Paper: Comprehensive circular RNA profiling reveals the regulatory role of circ_100242/miR-145 pathway in bladder cancer. Zhaowei Zhu, et al. Oncol Lett. 2020 Apr;19(4):2971-2978. PMC7068268, F3
Pathway figure: Comprehensive circular RNA profiling reveals the regulatory role of circ_100242/miR-145 pathway in bladder cancer
